Curated lipid reactions of one Rattus norvegicus enzyme (SwissLipids):

- 1,2-diacyl-sn-glycero-3-phosphoethanolamine => 1,2-diacyl-sn-glycero-3-phosphoethanolamine [RHEA:38896]
- 1 Cholesterol esters => 1 Cholesterol esters [RHEA:39008]
- 1 triacyl-sn-glycerol => 1 triacyl-sn-glycerol [RHEA:39012]

The entry described above is Mttp (Microsomal triglyceride transfer protein large subunit, D4A1W8), Rattus norvegicus.